A lipid-related gene of Saccharomyces cerevisiae S288c (LIPID MAPS Proteome Database).

EC Number: 2.7.1.82;
Catalytic Activity: ATP + ethanolamine = ADP + O- phosphoethanolamine.
Function: Catalyzes the committed step of phosphatidylethanolamine synthesis via the CDP-ethanolamine pathway. Also exhibits choline kinase activity but its preferred substrate is ethanolamine.
Pathway: Phospholipid metabolism; phosphatidylethanolamine biosynthesis; phosphatidylethanolamine from ethanolamine: step 1/3.
Similarity: Belongs to the choline/ethanolamine kinase family
Similarity: Belongs to the choline/ethanolamine kinase family. {ECO:0000305}.
KEGG pathways: Glycerophospholipid metabolism; Metabolic pathways; Phosphatidylethanolamine (PE) biosynthesis, ethanolamine => PE
BioCyc pathways: phosphatidylethanolamine biosynthesis II; phospholipid biosynthesis II (Kennedy pathway)
Reactome pathways: Glycerophospholipid biosynthesis; Metabolism; Metabolism of lipids and lipoproteins; Phospholipid metabolism; Synthesis of PC; Synthesis of PE
GO function: ATP binding (IEA); choline kinase activity (IDA); ethanolamine kinase activity (IDA)
GO process: CDP-choline pathway (IDA); phosphatidylcholine biosynthetic process (IMP); phosphatidylethanolamine biosynthetic process (IMP)
Domains: Choline kinase, N-terminal; Choline/Ethanolamine kinase; Protein kinase-like domain

Name of this entry: EKI1, bifunctional choline kinase/ethanolamine kinase EKI1 (Saccharomyces cerevisiae S288c).